2,4-dihydroxyquinoline (cpd23607) in ModelSEED biochemistry

formula C9H9NO2, charge 0, mass 163.0; SMILES O=C1CC(O)Nc2ccccc21; InChIKey CEMVZWRMVQCJPE-UHFFFAOYSA-N

Synonyms: 2,4-quinolinediol

MetaCyc CPD-12841

Consumed in:
- 2,4-dihydroxyquinoline => 3 H+ + 4-Hydroxy-2-quinolone (rxn23268)
- Acceptor + 2,4-dihydroxyquinoline <=> 4-Hydroxy-2-quinolone + Donor-H2 (rxn41341)